Cox7c (MGI:MGI:103226)
GO-CAM causal activity model. Organism: Mus musculus.

Other statements:
- Cox7c (located in mitochondrial inner membrane) [high throughput direct assay: PMID 12865426]
- Cox7c (located in mitochondrion (part of brain)) [high throughput direct assay: PMID 14651853]
- Cox7c (located in mitochondrion (part of heart)) [high throughput direct assay: PMID 14651853]
- Cox7c (located in mitochondrion (part of liver)) [high throughput direct assay: PMID 14651853]
- Cox7c (located in mitochondrion (part of metanephros)) [high throughput direct assay: PMID 14651853]
- Cox7c (located in mitochondrion) [high throughput direct assay: PMID 18614015]